EC 2.6.1.B6: dTDP-4-amino-4,6-dideoxy-alpha-D-glucopyranose transaminase (BRENDA)
Reaction: dTDP-4-amino-4,6-dideoxy-alpha-D-glucopyranose + 2-oxoglutarate = dTDP-4-dehydro-6-deoxy-alpha-D-glucopyranose + L-glutamate
Class: Transferases > Transferring nitrogenous groups > Transaminases
Synonyms: DesI
BRENDA pathways: dTDPLrhamnose biosynthesis; macrolide antibiotic biosynthesis
KEGG pathways: Biosynthesis of secondary metabolites; Polyketide sugar unit biosynthesis
MetaCyc pathways: dTDP-D-desosamine biosynthesis; dTDP-N-acetylviosamine biosynthesis

Protein in Streptomyces venezuelae: desI (Q9ZGH0) [Burgie 2007]
Natural substrates and products in Streptomyces venezuelae: dTDP-4-dehydro-6-deoxy-alpha-D-glucopyranose + L-glutamate -> dTDP-4-amino-4,6-dideoxy-alpha-D-glucopyranose + 2-oxoglutarate (the enzyme is involved in biosynthesis of desosamine) [Burgie 2007]
Substrates and products in Streptomyces venezuelae: dTDP-4-dehydro-6-deoxy-alpha-D-glucopyranose + L-glutamate -> dTDP-4-amino-4,6-dideoxy-alpha-D-glucopyranose + 2-oxoglutarate (the two active sites of the enzyme are located in clefts at the subunit/subunit interface. Electron density corresponding to the bound product demonstrates a covalent bond between the amino group of the product and C-4' of the pyridoxal 5'-phosphate cofactor) [Burgie 2007]
Cofactors in Streptomyces venezuelae: pyridoxal 5'-phosphate (a pyridoxal-phosphate protein) [Burgie 2007]
Subunits in Streptomyces venezuelae: dimer (each subunit of the dimeric enzyme contains 12 alpha-helices and 14 alpha-strands) [Burgie 2007]
pH optimum in Streptomyces venezuelae: 7.5 (assay at) [Burgie 2007]
Temperature optimum in Streptomyces venezuelae: 37 °C (assay at) [Burgie 2007]
Crystal structure in Streptomyces venezuelae: hanging drop method of vapor diffusion. The structure of DesI is solved in complex with its product, dTDP-4-amino-4,6-dideoxyglucose, to a nominal resolution of 2.1 A. Each subunit of the dimeric enzyme contains 12 alpha-helices and 14 alpha-strands. Crystals belong to the space group P2(1)2(1)2(1) with unit cell dimensions of 59.5 A, 66.8 A, 242.0 A and one dimer per asymmetric unit. Crystal dimensions are typically 1 mm * 0.6 mm * 0.2 mm [Burgie 2007]
Names used in Streptomyces venezuelae: DesI [Burgie 2007]

References:
[Burgie 2007] Burgie, E.S.; Holden, H.M. Molecular architecture of DesI: a key enzyme in the biosynthesis of desosamine (2007), Biochemistry, 46, 8999-9006.